Pathway figure: ABHD6 is strategically positioned to regulate 2-AG levels at the site of its generation
Paper: The serine hydrolases MAGL, ABHD6 and ABHD12 as guardians of 2-arachidonoylglycerol signalling through cannabinoid receptors. J R Savinainen, et al. Acta Physiol (Oxf). 2012 Feb;204(2):267-276. PMC3320662, F4
Text mining of the figure suggests these Mus musculus genes: Abhd6, Dagla, fa

Caption: ABHD6 is strategically positioned to regulate 2-AG levels at the site of its generation. ABHD6 is an integral membrane protein localizing to the post-synaptic neuronal membrane. The PLC-DAGLα pathway cleaves the membrane phospholipid PIP2 to generate 2-AG for retrograde signalling through pre-synaptic CB1Rs (). Immunohistochemical studies indicate that in neurones ABHD6 localizes to sites of 2-AG generation, including post-synaptic dendrites of principal glutamatergic neurones as well as some GABAergic interneurones (). 3D structure of ABHD6 has not been resolved but the catalytic triad (depicted as mouth) is predicted to face the cytosol/intracellular membrane ().
